# Aspartate and asparagine metabolism
Organism: Homo sapiens
SIGNOR pathway: SIGNOR-AAAM

Causal relations, from stimulus to outcome:
1. L-glutamate(1-) (small molecule) [extracellular] up-regulates the quantity of gamma-aminobutyric acid (small molecule) [extracellular] as its precursor.
  Evidence (PMID 32041144; Homo sapiens): Glutamate decarboxylase (GAD; EC 4.1.1.15) is a unique pyridoxal 5-phosphate (PLP)-dependent enzyme that specifically catalyzes the decarboxylation of L-glutamic acid to produce γ-aminobutyric acid (GABA), which exhibits several well-known physiological functions.
2. L-glutamate(1-) (small molecule) [extracellular] up-regulates the quantity of L-aspartate(1-) (small molecule) as its precursor.
  Evidence (PMID 31422819; Homo sapiens): This is a pyridoxal 5′-phosphate (PLP)-dependent enzyme that exists as cytosolic (GOT1) and intramitochondrial (GOT2) isoforms. Both isoforms catalyze the reversible interconversion of oxaloacetate and glutamate into aspartate and α-ketoglutarate. These enzymes are part of the malate-aspartate shuttle (MAS), a key player in intracellular NAD(H) redox homeostasis (Figure 1).
  Evidence (PMID 26003525; Homo sapiens): Glutamate oxaloacetate transaminase (GOT) catalyzes the reversible reaction of l-aspartate and α-ketoglutarate into oxaloacetate and L-glutamate and plays a key role in carbon and nitrogen metabolism in all organisms. In human tissues, GOTs are pyridoxal 5'-phosphate-dependent (PLP) enzymes which exist in cytoplasm and mitochondrial forms, GOT1 and GOT2, respectively. GOT1 expression correlates with the growth of several tumors because cancer cells can utilize the amino acid glutamine to fuel anabolic processes, and therefore, GOT1 represents a new therapeutic target in cancer.
3. L-glutamate(1-) (small molecule) [extracellular] up-regulates the quantity of 2-oxoglutarate(2-) (small molecule) as its precursor.
  Evidence (PMID 11863375; Homo sapiens): Alanine aminotransferase (ALT) catalyzes the reversible transamination between alanine and 2-oxoglutarate to form pyruvate and glutamate, and thereby has a key role in the intermediary metabolism of glucose and amino acids. Two ALT isoenzymes are known to exist, but only one ALT gene has been cloned, GPT. In this study, we cloned a homolog of GPT and named it GPT2, and the corresponding protein ALT2
4. acetyl-CoA(4-) (small molecule) up-regulates the quantity of coenzyme A(4-) (small molecule) as its precursor.
  Evidence (PMID 19524112; Homo sapiens): The biosynthetic enzyme, aspartate-N-acetyltransferase (Asp-NAT; EC 2.3.1.17) is a CNS specific enzyme that catalyzes the transfer of acetate from acetyl-CoA to L-aspartate forming NAA.
5. L-glutamine zwitterion (small molecule) up-regulates the quantity of L-asparagine zwitterion (small molecule) as its precursor.
  Evidence (PMID 29084849; Homo sapiens): Asparagine synthetase (ASNS) converts aspartate and glutamine to asparagine and glutamate in an ATP-dependent reaction. ASNS is present in most, if not all, mammalian organs, but varies widely in basal expression. Human ASNS activity is highly responsive to cellular stress, primarily by increased transcription from a single gene located on chromosome 7.
6. L-glutamine zwitterion (small molecule) up-regulates the quantity of AMP (small molecule) as its precursor.
  Evidence (PMID 29084849; Homo sapiens): Asparagine synthetase (ASNS) converts aspartate and glutamine to asparagine and glutamate in an ATP-dependent reaction. ASNS is present in most, if not all, mammalian organs, but varies widely in basal expression. Human ASNS activity is highly responsive to cellular stress, primarily by increased transcription from a single gene located on chromosome 7.
7. Ac-Asp-Glu(3-) (small molecule) up-regulates the quantity of L-glutamate(1-) (small molecule) [extracellular] as its precursor.
  Evidence (PMID 10085079; Homo sapiens): The neuropeptide N-acetyl-L-aspartate-L-glutamate (NAAG)1 is expressed both in the central nervous system and in the periphery. Hydrolysis of the neuropeptide N-acetyl-L-aspartyl-L-glutamate (NAAG) by N-acetylated alpha-linked acidic dipeptidase (NAALADase) to release glutamate may be important in a number of neurodegenerative disorders in which excitotoxic mechanisms are implicated.
8. GOT2 (Aspartate aminotransferase, mitochondrial) up-regulates the quantity of L-glutamate(1-) (small molecule) [extracellular] by chemical modification.
  Evidence (PMID 31422819; Homo sapiens): This is a pyridoxal 5′-phosphate (PLP)-dependent enzyme that exists as cytosolic (GOT1) and intramitochondrial (GOT2) isoforms. Both isoforms catalyze the reversible interconversion of oxaloacetate and glutamate into aspartate and α-ketoglutarate. These enzymes are part of the malate-aspartate shuttle (MAS), a key player in intracellular NAD(H) redox homeostasis (Figure 1).
9. GOT2 up-regulates the quantity of 2-oxoglutarate(2-) (small molecule) by chemical modification.
  Evidence (PMID 31422819; Homo sapiens): This is a pyridoxal 5′-phosphate (PLP)-dependent enzyme that exists as cytosolic (GOT1) and intramitochondrial (GOT2) isoforms. Both isoforms catalyze the reversible interconversion of oxaloacetate and glutamate into aspartate and α-ketoglutarate. These enzymes are part of the malate-aspartate shuttle (MAS), a key player in intracellular NAD(H) redox homeostasis (Figure 1).
10. GOT2 up-regulates the quantity of L-aspartate(1-) (small molecule) by chemical modification.
  Evidence (PMID 31422819; Homo sapiens): This is a pyridoxal 5′-phosphate (PLP)-dependent enzyme that exists as cytosolic (GOT1) and intramitochondrial (GOT2) isoforms. Both isoforms catalyze the reversible interconversion of oxaloacetate and glutamate into aspartate and α-ketoglutarate. These enzymes are part of the malate-aspartate shuttle (MAS), a key player in intracellular NAD(H) redox homeostasis (Figure 1).
11. GOT2 up-regulates the quantity of oxaloacetate(2-) (small molecule) by chemical modification.
  Evidence (PMID 31422819; Homo sapiens): This is a pyridoxal 5′-phosphate (PLP)-dependent enzyme that exists as cytosolic (GOT1) and intramitochondrial (GOT2) isoforms. Both isoforms catalyze the reversible interconversion of oxaloacetate and glutamate into aspartate and α-ketoglutarate. These enzymes are part of the malate-aspartate shuttle (MAS), a key player in intracellular NAD(H) redox homeostasis (Figure 1).
12. GOT1 (Aspartate aminotransferase, cytoplasmic) up-regulates the quantity of L-aspartate(1-) (small molecule) by chemical modification.
  Evidence (PMID 26003525; Homo sapiens): Glutamate oxaloacetate transaminase (GOT) catalyzes the reversible reaction of l-aspartate and α-ketoglutarate into oxaloacetate and L-glutamate and plays a key role in carbon and nitrogen metabolism in all organisms. In human tissues, GOTs are pyridoxal 5'-phosphate-dependent (PLP) enzymes which exist in cytoplasm and mitochondrial forms, GOT1 and GOT2, respectively. GOT1 expression correlates with the growth of several tumors because cancer cells can utilize the amino acid glutamine to fuel anabolic processes, and therefore, GOT1 represents a new therapeutic target in cancer.
13. GOT1 up-regulates the quantity of 2-oxoglutarate(2-) (small molecule) by chemical modification.
  Evidence (PMID 26003525; Homo sapiens): Glutamate oxaloacetate transaminase (GOT) catalyzes the reversible reaction of l-aspartate and α-ketoglutarate into oxaloacetate and L-glutamate and plays a key role in carbon and nitrogen metabolism in all organisms. In human tissues, GOTs are pyridoxal 5'-phosphate-dependent (PLP) enzymes which exist in cytoplasm and mitochondrial forms, GOT1 and GOT2, respectively. GOT1 expression correlates with the growth of several tumors because cancer cells can utilize the amino acid glutamine to fuel anabolic processes, and therefore, GOT1 represents a new therapeutic target in cancer.
14. ADSS2 (Adenylosuccinate synthetase isozyme 2) up-regulates Nucleotide_synthesis (phenotype) (indirect).
  Evidence (PMID 10496970; Homo sapiens): Adenylosuccinate synthetase catalyzes the first committed step in the de novo biosynthesis of AMP, thermodynamically coupling the hydrolysis of GTP to the formation of adenylosuccinate from l-aspartate and IMP.
15. ADSS2 down-regulates the quantity of L-aspartate(1-) (small molecule) by chemical modification.
  Evidence (PMID 10496970; Homo sapiens): Adenylosuccinate synthetase catalyzes the first committed step in the de novo biosynthesis of AMP, thermodynamically coupling the hydrolysis of GTP to the formation of adenylosuccinate from l-aspartate and IMP.
16. ASPA (Aspartoacylase) up-regulates the quantity of L-aspartate(1-) (small molecule) by chemical modification.
  Evidence (PMID 17194761; Homo sapiens): N-acetyl-l-aspartate (NAA) is one of the most abundant amino acid derivatives found in the vertebrate brain, second only to glutamate. Aspartoacylase catalyzes hydrolysis of N-acetyl-l-aspartate to aspartate and acetate in the vertebrate brain.
17. ASPA up-regulates the quantity of acetic acid (small molecule) by chemical modification.
  Evidence (PMID 17194761; Homo sapiens): N-acetyl-l-aspartate (NAA) is one of the most abundant amino acid derivatives found in the vertebrate brain, second only to glutamate. Aspartoacylase catalyzes hydrolysis of N-acetyl-l-aspartate to aspartate and acetate in the vertebrate brain.
18. GAD2 (Glutamate decarboxylase 2) up-regulates the quantity of gamma-aminobutyric acid (small molecule) [extracellular] by chemical modification.
  Evidence (PMID 32041144; Homo sapiens): Glutamate decarboxylase (GAD; EC 4.1.1.15) is a unique pyridoxal 5-phosphate (PLP)-dependent enzyme that specifically catalyzes the decarboxylation of L-glutamic acid to produce γ-aminobutyric acid (GABA), which exhibits several well-known physiological functions.
19. GADL1 (Acidic amino acid decarboxylase GADL1) up-regulates the quantity of beta-alanine zwitterion (small molecule) by chemical modification.
  Evidence (PMID 22718265; Homo sapiens): Animal glutamate decarboxylase (GDC), aspartate decarboxylase (ADC, also called aspartate α-decarboxylase or aspartate 1-decarboxylase) and cysteine sulfinic acid decarboxylase (CSADC) catalyze the decarboxylation of α-carboxyl group of glutamate, aspartate and cysteine sulfinic acid to produce γ-aminobutyric acid (GABA), β-alanine and hypotaurine, respectively; these amine products play important role in living organisms.
20. ASPG (60 kDa lysophospholipase) up-regulates the quantity of L-aspartate(1-) (small molecule) by chemical modification.
  Evidence (PMID 24657844; Homo sapiens): Recently, we structurally and biochemically characterized the enzyme human L-asparaginase 3 (hASNase3), which possesses L-asparaginase activity and belongs to the N-terminal nucleophile superfamily of enzymes. l-Asparaginases (EC 3.5.1.1; l-asparagine amidohydrolase; l-ASNase2) are enzymes that primarily catalyze the conversion of l-asparagine (l-Asn) to l-aspartic acid (l-Asp) and ammonia, although some of them are able to also hydrolyze l-glutamine (l-Gln) to l-glutamic acid (l-Glu) and ammonia.
21. ASPG up-regulates the quantity of ammonia (small molecule) by chemical modification.
  Evidence (PMID 24657844; Homo sapiens): Recently, we structurally and biochemically characterized the enzyme human L-asparaginase 3 (hASNase3), which possesses L-asparaginase activity and belongs to the N-terminal nucleophile superfamily of enzymes. l-Asparaginases (EC 3.5.1.1; l-asparagine amidohydrolase; l-ASNase2) are enzymes that primarily catalyze the conversion of l-asparagine (l-Asn) to l-aspartic acid (l-Asp) and ammonia, although some of them are able to also hydrolyze l-glutamine (l-Gln) to l-glutamic acid (l-Glu) and ammonia.
22. ADSS1 (Adenylosuccinate synthetase isozyme 1) up-regulates Nucleotide_synthesis (phenotype) (indirect).
  Evidence (PMID 10496970; Homo sapiens): Adenylosuccinate synthetase catalyzes the first committed step in the de novo biosynthesis of AMP, thermodynamically coupling the hydrolysis of GTP to the formation of adenylosuccinate from l-aspartate and IMP.
23. ADSS1 down-regulates the quantity of L-aspartate(1-) (small molecule) by chemical modification.
  Evidence (PMID 10496970; Homo sapiens): Adenylosuccinate synthetase catalyzes the first committed step in the de novo biosynthesis of AMP, thermodynamically coupling the hydrolysis of GTP to the formation of adenylosuccinate from l-aspartate and IMP.
24. NAT8L (N-acetylaspartate synthetase) up-regulates the quantity of N-acetyl-L-aspartate(2-) (small molecule) by chemical modification.
  Evidence (PMID 19524112; Homo sapiens): The biosynthetic enzyme, aspartate-N-acetyltransferase (Asp-NAT; EC 2.3.1.17) is a CNS specific enzyme that catalyzes the transfer of acetate from acetyl-CoA to L-aspartate forming NAA.
25. NAT8L up-regulates the quantity of coenzyme A(4-) (small molecule) by chemical modification.
  Evidence (PMID 19524112; Homo sapiens): The biosynthetic enzyme, aspartate-N-acetyltransferase (Asp-NAT; EC 2.3.1.17) is a CNS specific enzyme that catalyzes the transfer of acetate from acetyl-CoA to L-aspartate forming NAA.
26. GAD1 (Glutamate decarboxylase 1) up-regulates the quantity of gamma-aminobutyric acid (small molecule) [extracellular] by chemical modification.
  Evidence (PMID 32041144; Homo sapiens): Glutamate decarboxylase (GAD; EC 4.1.1.15) is a unique pyridoxal 5-phosphate (PLP)-dependent enzyme that specifically catalyzes the decarboxylation of L-glutamic acid to produce γ-aminobutyric acid (GABA), which exhibits several well-known physiological functions.
27. NAALAD2 (N-acetylated-alpha-linked acidic dipeptidase 2) up-regulates the quantity of L-glutamate(1-) (small molecule) [extracellular] by chemical modification.
  Evidence (PMID 10085079; Homo sapiens): The neuropeptide N-acetyl-L-aspartate-L-glutamate (NAAG)1 is expressed both in the central nervous system and in the periphery. Hydrolysis of the neuropeptide N-acetyl-L-aspartyl-L-glutamate (NAAG) by N-acetylated alpha-linked acidic dipeptidase (NAALADase) to release glutamate may be important in a number of neurodegenerative disorders in which excitotoxic mechanisms are implicated.
28. NAALAD2 up-regulates the quantity of N-acetyl-L-aspartate(2-) (small molecule) by chemical modification.
  Evidence (PMID 10085079; Homo sapiens): The neuropeptide N-acetyl-L-aspartate-L-glutamate (NAAG)1 is expressed both in the central nervous system and in the periphery. Hydrolysis of the neuropeptide N-acetyl-L-aspartyl-L-glutamate (NAAG) by N-acetylated alpha-linked acidic dipeptidase (NAALADase) to release glutamate may be important in a number of neurodegenerative disorders in which excitotoxic mechanisms are implicated.
29. CSAD (Cysteine sulfinic acid decarboxylase) up-regulates the quantity of beta-alanine zwitterion (small molecule) by chemical modification.
  Evidence (PMID 22718265; Homo sapiens): Animal glutamate decarboxylase (GDC), aspartate decarboxylase (ADC, also called aspartate α-decarboxylase or aspartate 1-decarboxylase) and cysteine sulfinic acid decarboxylase (CSADC) catalyze the decarboxylation of α-carboxyl group of glutamate, aspartate and cysteine sulfinic acid to produce γ-aminobutyric acid (GABA), β-alanine and hypotaurine, respectively; these amine products play important role in living organisms.
30. ATF4 (Cyclic AMP-dependent transcription factor ATF-4) [nuclear factor] increases the expression of ASNS by transcriptional regulation (indirect).
  Evidence (PMID 11960987; Homo sapiens): Transcription from the asparagine synthetase (A.S.) gene is increased in response to either amino acid (amino acid response) or glucose (endoplasmic reticulum stress response) deprivation. the results provide both in vitro and in vivo evidence for a role of ATF4 in the transcriptional activation of the A.S. gene in response to nutrient deprivation.
31. oxaloacetate(2-) (small molecule) up-regulates the quantity of 2-oxoglutarate(2-) (small molecule) as its precursor.
  Evidence (PMID 26003525; Homo sapiens): Glutamate oxaloacetate transaminase (GOT) catalyzes the reversible reaction of l-aspartate and α-ketoglutarate into oxaloacetate and L-glutamate and plays a key role in carbon and nitrogen metabolism in all organisms. In human tissues, GOTs are pyridoxal 5'-phosphate-dependent (PLP) enzymes which exist in cytoplasm and mitochondrial forms, GOT1 and GOT2, respectively. GOT1 expression correlates with the growth of several tumors because cancer cells can utilize the amino acid glutamine to fuel anabolic processes, and therefore, GOT1 represents a new therapeutic target in cancer.
  Evidence (PMID 31422819; Homo sapiens): This is a pyridoxal 5′-phosphate (PLP)-dependent enzyme that exists as cytosolic (GOT1) and intramitochondrial (GOT2) isoforms. Both isoforms catalyze the reversible interconversion of oxaloacetate and glutamate into aspartate and α-ketoglutarate. These enzymes are part of the malate-aspartate shuttle (MAS), a key player in intracellular NAD(H) redox homeostasis (Figure 1).
32. 2-oxoglutarate(2-) (small molecule) up-regulates the quantity of oxaloacetate(2-) (small molecule) as its precursor.
  Evidence (PMID 31422819; Homo sapiens): This is a pyridoxal 5′-phosphate (PLP)-dependent enzyme that exists as cytosolic (GOT1) and intramitochondrial (GOT2) isoforms. Both isoforms catalyze the reversible interconversion of oxaloacetate and glutamate into aspartate and α-ketoglutarate. These enzymes are part of the malate-aspartate shuttle (MAS), a key player in intracellular NAD(H) redox homeostasis (Figure 1).
33. 2-oxoglutarate(2-) (small molecule) up-regulates Citric_Acid_Cycle (phenotype) (indirect).
  Evidence (PMID 15953811; Homo sapiens): A branch-point metabolite α-ketoglutarate is generated in the TCA cycle during the oxidation of carbohydrates and fatty acids and by glutamate dehydrogenase during the oxidative deamination of glutamate. The enzymes that form the mitochondrial α-ketoglutarate– dehydrogenase complex (KGDHC), a key and arguably rate-limiting enzyme system of the tricarboxylic acid cycle, might mediate the interaction of these processes.
34. N-acetyl-L-aspartate(2-) (small molecule) up-regulates the quantity of L-aspartate(1-) (small molecule) as its precursor.
  Evidence (PMID 17194761; Homo sapiens): N-acetyl-l-aspartate (NAA) is one of the most abundant amino acid derivatives found in the vertebrate brain, second only to glutamate. Aspartoacylase catalyzes hydrolysis of N-acetyl-l-aspartate to aspartate and acetate in the vertebrate brain.
35. N-acetyl-L-aspartate(2-) (small molecule) up-regulates the quantity of acetic acid (small molecule) as its precursor.
  Evidence (PMID 17194761; Homo sapiens): N-acetyl-l-aspartate (NAA) is one of the most abundant amino acid derivatives found in the vertebrate brain, second only to glutamate. Aspartoacylase catalyzes hydrolysis of N-acetyl-l-aspartate to aspartate and acetate in the vertebrate brain.
36. L-aspartate(1-) (small molecule) up-regulates the quantity of L-glutamate(1-) (small molecule) [extracellular] as its precursor.
  Evidence (PMID 31422819; Homo sapiens): This is a pyridoxal 5′-phosphate (PLP)-dependent enzyme that exists as cytosolic (GOT1) and intramitochondrial (GOT2) isoforms. Both isoforms catalyze the reversible interconversion of oxaloacetate and glutamate into aspartate and α-ketoglutarate. These enzymes are part of the malate-aspartate shuttle (MAS), a key player in intracellular NAD(H) redox homeostasis (Figure 1).
37. L-aspartate(1-) (small molecule) up-regulates the quantity of N-acetyl-L-aspartate(2-) (small molecule) as its precursor.
  Evidence (PMID 19524112; Homo sapiens): The biosynthetic enzyme, aspartate-N-acetyltransferase (Asp-NAT; EC 2.3.1.17) is a CNS specific enzyme that catalyzes the transfer of acetate from acetyl-CoA to L-aspartate forming NAA.
38. L-aspartate(1-) (small molecule) up-regulates the quantity of beta-alanine zwitterion (small molecule) as its precursor.
  Evidence (PMID 22718265; Homo sapiens): Animal glutamate decarboxylase (GDC), aspartate decarboxylase (ADC, also called aspartate α-decarboxylase or aspartate 1-decarboxylase) and cysteine sulfinic acid decarboxylase (CSADC) catalyze the decarboxylation of α-carboxyl group of glutamate, aspartate and cysteine sulfinic acid to produce γ-aminobutyric acid (GABA), β-alanine and hypotaurine, respectively; these amine products play important role in living organisms.
39. L-aspartate(1-) (small molecule) up-regulates the quantity of AMP (small molecule) as its precursor.
  Evidence (PMID 29084849; Homo sapiens): Asparagine synthetase (ASNS) converts aspartate and glutamine to asparagine and glutamate in an ATP-dependent reaction. ASNS is present in most, if not all, mammalian organs, but varies widely in basal expression. Human ASNS activity is highly responsive to cellular stress, primarily by increased transcription from a single gene located on chromosome 7.
40. L-asparagine zwitterion (small molecule) up-regulates the quantity of L-aspartate(1-) (small molecule) as its precursor.
  Evidence (PMID 24657844; Homo sapiens): Recently, we structurally and biochemically characterized the enzyme human L-asparaginase 3 (hASNase3), which possesses L-asparaginase activity and belongs to the N-terminal nucleophile superfamily of enzymes. l-Asparaginases (EC 3.5.1.1; l-asparagine amidohydrolase; l-ASNase2) are enzymes that primarily catalyze the conversion of l-asparagine (l-Asn) to l-aspartic acid (l-Asp) and ammonia, although some of them are able to also hydrolyze l-glutamine (l-Gln) to l-glutamic acid (l-Glu) and ammonia.
41. ASNS (Asparagine synthetase [glutamine-hydrolyzing]) up-regulates the quantity of L-glutamate(1-) (small molecule) [extracellular] by chemical modification.
  Evidence (PMID 29084849; Homo sapiens): Asparagine synthetase (ASNS) converts aspartate and glutamine to asparagine and glutamate in an ATP-dependent reaction. ASNS is present in most, if not all, mammalian organs, but varies widely in basal expression. Human ASNS activity is highly responsive to cellular stress, primarily by increased transcription from a single gene located on chromosome 7.
42. ASNS up-regulates the quantity of L-asparagine zwitterion (small molecule) by chemical modification.
  Evidence (PMID 29084849; Homo sapiens): Asparagine synthetase (ASNS) converts aspartate and glutamine to asparagine and glutamate in an ATP-dependent reaction. ASNS is present in most, if not all, mammalian organs, but varies widely in basal expression. Human ASNS activity is highly responsive to cellular stress, primarily by increased transcription from a single gene located on chromosome 7.
43. ASNS up-regulates the quantity of AMP (small molecule) by chemical modification.
  Evidence (PMID 29084849; Homo sapiens): Asparagine synthetase (ASNS) converts aspartate and glutamine to asparagine and glutamate in an ATP-dependent reaction. ASNS is present in most, if not all, mammalian organs, but varies widely in basal expression. Human ASNS activity is highly responsive to cellular stress, primarily by increased transcription from a single gene located on chromosome 7.

Genes: ADSS1, ADSS2, ASNS, ASPA, ASPG, ASPNAT, ATF4, CSAD, GAD1, GAD2, GADL1, GOT1, GOT2, NAALAD2